Pathway: L-valine biosynthesis
Organism: Xanthomonas citri pv. citri (strain 306)

Class: Amino-acid biosynthesis

Sub-pathway: L-valine from pyruvate
Step 2 of 4: Ketol-acid reductoisomerase (NADP(+)), gene ilvC (XAC3451), UniProt Q8PH09, EC 1.1.1.86
  (2R)-2,3-dihydroxy-3-methylbutanoate + NADP(+) = (2S)-2-acetolactate + NADPH + H(+) [RHEA:22068]
  (2R,3R)-2,3-dihydroxy-3-methylpentanoate + NADP(+) = (S)-2-ethyl-2-hydroxy-3-oxobutanoate + NADPH + H(+) [RHEA:13493]
  Cofactors: Mg(2+)
  Evidence for the pathway: by sequence model
Step 3 of 4: Dihydroxy-acid dehydratase, gene ilvD (XAC0345), UniProt Q8PQI0, EC 4.2.1.9
  (2R)-2,3-dihydroxy-3-methylbutanoate => 3-methyl-2-oxobutanoate + H2O [RHEA:24809]
  (2R,3R)-2,3-dihydroxy-3-methylpentanoate => (S)-3-methyl-2-oxopentanoate + H2O [RHEA:27694]
  Cofactors: [2Fe-2S] cluster, Mg(2+)
  Evidence for the pathway: by sequence model
